Itk (IL2 inducible T cell kinase)
Mus musculus, PhosphoSitePlus regulatory sites

Protein type: EC 2.7.10.2; KINASE; Kinase, protein; Protein kinase, TK; Protein kinase, tyrosine (non-receptor)
UniProt: Q03526

Modified sites with a known effect (2):
- Y186 phosphorylation: ETLVIALyDYQTNDP | domain SH3_1 | function: phosphorylation | note: Itk Y186F retains partial activity;  stimulates ERK phosphorylation | PMID 12842872
- Y517 phosphorylation: RFVLDDQyTSSTGTK | domain PK_Tyr_Ser-Thr | function: phosphorylation; enzymatic activity, induced | note: stimulates phosphorylation of ITK Y186 | PMID 12842872
